Target: ANO2
Organism: Homo sapiens
Identifier: Q9NQ90
Protein name: Anoctamin-2

Regulation collected from pathway and interaction resources:
FOXA2 (Hepatocyte nuclear factor 3-beta) induces transcription of ANO2 [Pavlidis2021; PMID 25921584]
FOXP3 (Forkhead box protein P3) regulates transcription of ANO2 [HTRIdb; PMID 20554955]
MYCN (N-myc proto-oncogene protein) induces transcription of ANO2 [HTRI, HTRIdb, DoRothEA confidence D; PMID 16093321]

Intercellular roles and location: cell surface, intracellular, ion channel, plasma membrane, transmembrane, transporter